Reaction: (3R)-3-hydroxy-L-aspartate (MNXM2445) = oxaloacetate (MNXM46) + NH4(+) (MNXM729302)
Mass and charge balanced.
Compounds:
- (3R)-3-hydroxy-L-aspartate (MNXM2445; chebi:58196), C4H6NO5, charge -1, SMILES [NH3+][C@H](C(=O)[O-])[C@@H](O)C(=O)[O-]
- oxaloacetate (MNXM46; chebi:16452), C4H2O5, charge -2, SMILES O=C([O-])CC(=O)C(=O)[O-]
- NH4(+) (MNXM729302; chebi:28938), H4N, charge 1, SMILES [H][N+]([H])([H])[H]

The same reaction in each source database:
- KEGG: erythro-3-Hydroxy-Ls-aspartate <=> Oxaloacetate + Ammonia
- MetaCyc: (3R)-3-hydroxy-L-aspartate => oxaloacetate + ammonium
- Rhea: (3R)-3-hydroxy-L-aspartate = oxaloacetate + NH4(+)
- SABIO-RK: erythro-3-Hydroxy-L-aspartate = NH3 + Oxaloacetate
- ModelSEED: erythro-3-Hydroxy-L-aspartate = NH3 + Oxaloacetate
- ModelSEED: erythro-3-Hydroxy-L-aspartate = Oxaloacetate + NH4+

Names: erythro-3-hydroxy-Ls-aspartate ammonia-lyase (oxaloacetate-forming); R00347; erythro-3-hydroxy-L-aspartate ammonia-lyase; erythro-3-hydroxy-L-aspartate ammonia-lyase (oxaloacetate-forming); erythro-3-hydroxy-Ls-aspartate ammonia-lyase; erythro-3-hydroxy-Ls-aspartate hydro-lyase (deaminating); erythro-3-hydroxyaspartate dehydratase; erythro-beta-hydroxyaspartate dehydratase
EC numbers: 4.3.1.20 (erythro-3-hydroxy-L-aspartate ammonia-lyase)
Source identifiers: KEGG R00347, MetaCyc 4.3.1.20-RXN, Rhea 19757, SABIO-RK 821, ModelSEED rxn00253, ModelSEED rxn45157
MetaNetX MNXR106484
